PDE11A (phosphodiesterase 11A)
Homo sapiens, PhosphoSitePlus regulatory sites

Protein type: EC 3.1.4.17; EC 3.1.4.35; Mitochondrial; Nucleotide Metabolism - purine; Phosphodiesterase
UniProt: Q9HCR9

Modified sites with a known effect (2):
- S117 phosphorylation: GNLQRRAsQKELRKS | function: enzymatic activity, induced | PMID 18312413
- S162 phosphorylation: RALLRKAsSLPPTTA | function: enzymatic activity, induced | PMID 18312413
